dUTP nucleotidohydrolase
KEGG reaction R02330

[Equation]
dUTP + H2O <=> dUDP + Orthophosphate

[Compounds]
* H2O (C00001, H2O)
* Orthophosphate (C00009, H3PO4)
* dUTP (C00460, C9H15N2O14P3)
* dUDP (C01346, C9H14N2O11P2)

[Substrate-product pairs]
* dUTP / dUDP (RC00002)

[Pathways]
* Pyrimidine metabolism (map00240)
* Metabolic pathways (map01100)

[Enzymes]
* thymidine-triphosphatase (EC 3.6.1.39)

[Cross-references]
* RHEA: 64971
